R 121919
organism not stated, Comparative Toxicogenomics Database, MeSH C412383

Interactions in context:
- R 121919 binds to and results in decreased activity of CRHR1 protein (PMID 12746300, 15936754, 21618986)
